Caption: New model for the activation of the Ask1-signaling pathway by H2O2. Trx1-oxidation model (Old model): Trx1 oxidation model. In resting cells, multimers of Ask1 are found associated with other factors (triangle) in a complex called the signalosome. In this complex, the association of Trx1 with Ask1 maintains the signalosome in an inactive form. Treatment with H2O2 leads to the oxidation of Trx1 and its release from the signalosome, allowing the binding of additional factors, including TRAF6, which leads to the phosphorylation/activation of Ask1. Ask1-oxidation model (Proposed model): Ask1 oxidation model. In addition to phosphorylation, treatment with H2O2 induces the formation of disulfide bonds between Ask1 molecules (thick lines within the Ask1 molecules). Both phosphorylation and oxidation, which occur independently of each other, are required for competent signaling to MKK4/7, JNK, and apoptosis (not shown). Whereas phosphorylation is required and sufficient for Ask1 activation, oxidation is essential for the subsequent phosphorylation of MKK4/7 and JNK, likely by eliciting the recruitment of specific factors mediating MKK4/7 phosphorylation. In this model, Trx1 associates transiently with Ask1. It regulates negatively the pathway by reducing Ask1 multimers.
Paper: Disulfide Bond-mediated Multimerization of Ask1 and Its Reduction by Thioredoxin-1 Regulate H2O2-induced c-Jun NH2-terminal Kinase Activation and Apoptosis. Philippe J. Nadeau, et al. Mol Biol Cell. 2007 Oct;18(10):3903-3913. PMC1995733, F6
Pathway figure: New model for the activation of the Ask1-signaling pathway by H2O2
